OR2B3 (olfactory receptor, family 2, subfamily B, member 3)
Signalling relations curated in SPIKE. Organism: Homo sapiens.

- Member of: Olfactory receptors-F2 (family)